N6-L-Threonylcarbamoyladenine in tRNA (cpd31320) in ModelSEED biochemistry

formula C25H32N6O23P3R2, charge -5, mass 0.0

Synonyms: t6A in tRNA

KEGG C20751

Formed in:
- tRNA adenine + L-Threonylcarbamoyladenylate <=> AMP + H+ + N6-L-Threonylcarbamoyladenine in tRNA (rxn40394, EC 2.6.99.4)
Consumed in:
- 2 S-Adenosyl-L-methionine + S-donor + N6-L-Threonylcarbamoyladenine in tRNA <=> S-Adenosyl-homocysteine + L-Methionine + 5'-Deoxyadenosine + 2-Methylthio-N6-L-threonylcarbamoyladenine in tRNA (rxn40395, EC 2.8.4.5)
- S-Adenosyl-L-methionine + S-donor + N6-L-Threonylcarbamoyladenine in tRNA <=> L-Methionine + 5'-Deoxyadenosine + 2-Thio-N6-L-threonylcarbamoyladenine in tRNA (rxn40396)